MAP2K2: innate immunity interactions
Curated in InnateDB. Organism: Homo sapiens.

- MAP2K2 interacts with EGR1 (physical association; MAP2K2 dna). chromatin immunoprecipitation array, monocyte, peripheral blood, PMID 19374776
- MAP2K2 interacts with MAPK3 (physical association). pull down, PMID 11134045